Regulation of lysosomal lumen pH by protein influx (V-ATPase) and proton efflux (TMEM175 and SLC7A11) (Human)
GO-CAM causal activity model. Organism: Homo sapiens.

Activities:
1. leak channel activity, enabled by SLC7A11 [direct assay: PMID 40280132]
   hydron (located in lysosome) + L-glutamate(1-) (located in cytosol) + L-cystine zwitterion (located in lysosome) => hydron (located in cytosol) + L-glutamate(1-) (located in lysosome) + L-cystine zwitterion (located in cytosol) [PMID 35750034, PMID 40280132]
   occurs in: lysosomal membrane [PMID 40280132]
   part of: proton transmembrane transport (part of lysosomal lumen pH elevation) [PMID 40280132]

2. proton-transporting ATPase activity, rotational mechanism, enabled by ATP6V1A (part of lysosomal proton-transporting V-type ATPase complex) [sequence similarity: GO_REF:0000024]
   hydron (located in cytosol) => hydron (located in lysosome) [GO_REF:0000033]
   occurs in: lysosomal membrane [PMID 32001091]
   part of: proton transmembrane transport (part of lysosomal lumen acidification) [PMID 33065002]

3. arachidonate binding, enabled by TMEM175 [direct assay: PMID 35750034]
   occurs in: lysosomal membrane [PMID 32228865]
   part of: lysosomal lumen pH elevation [PMID 35750034]
   directly positively regulates (+) step 4 (TMEM175 proton channel activity) [direct assay: PMID 35750034]

4. proton channel activity, enabled by TMEM175 [direct assay: PMID 35750034]
   hydron (located in lysosome) => hydron (located in cytosol) [PMID 35750034]
   occurs in: lysosomal membrane [PMID 32228865]
   part of: proton transmembrane transport (part of lysosomal lumen pH elevation) [PMID 35750034]

Gene products: ATP6V1A, SLC7A11, TMEM175